4-(5-benzo(1,3)dioxol-5-yl-4-pyridin-2-yl-1H-imidazol-2-yl)benzamide (part 17 of 119)
Homo sapiens, Comparative Toxicogenomics Database, MeSH C459179

- [NOG protein co-treated with Valproic Acid co-treated with dorsomorphin co-treated with 4-(5-benzo(1,3)dioxol-5-yl-4-pyridin-2-yl-1H-imidazol-2-yl)benzamide] results in decreased expression of CDK16 mRNA (PMID 27188386)
- [NOG protein co-treated with mercuric bromide co-treated with dorsomorphin co-treated with 4-(5-benzo(1,3)dioxol-5-yl-4-pyridin-2-yl-1H-imidazol-2-yl)benzamide] results in decreased expression of CDK19 mRNA (PMID 27188386)
- [NOG protein co-treated with Panobinostat co-treated with dorsomorphin co-treated with 4-(5-benzo(1,3)dioxol-5-yl-4-pyridin-2-yl-1H-imidazol-2-yl)benzamide] results in decreased expression of CDK19 mRNA (PMID 27188386)
- [NOG protein co-treated with Phenylmercuric Acetate co-treated with dorsomorphin co-treated with 4-(5-benzo(1,3)dioxol-5-yl-4-pyridin-2-yl-1H-imidazol-2-yl)benzamide] results in decreased expression of CDK19 mRNA (PMID 27188386)
- [NOG protein co-treated with trichostatin A co-treated with dorsomorphin co-treated with 4-(5-benzo(1,3)dioxol-5-yl-4-pyridin-2-yl-1H-imidazol-2-yl)benzamide] results in decreased expression of CDK19 mRNA (PMID 27188386)
- [NOG protein co-treated with Valproic Acid co-treated with dorsomorphin co-treated with 4-(5-benzo(1,3)dioxol-5-yl-4-pyridin-2-yl-1H-imidazol-2-yl)benzamide] results in decreased expression of CDK19 mRNA (PMID 27188386)
- [LDN 193189 co-treated with 4-(5-benzo(1,3)dioxol-5-yl-4-pyridin-2-yl-1H-imidazol-2-yl)benzamide co-treated with FGF2 protein] results in increased expression of CDK2 protein (PMID 37664457)
- [NOG protein co-treated with p-Chloromercuribenzoic Acid co-treated with dorsomorphin co-treated with 4-(5-benzo(1,3)dioxol-5-yl-4-pyridin-2-yl-1H-imidazol-2-yl)benzamide] results in increased expression of CDK3 mRNA (PMID 27188386)
- [NOG protein co-treated with Valproic Acid co-treated with dorsomorphin co-treated with 4-(5-benzo(1,3)dioxol-5-yl-4-pyridin-2-yl-1H-imidazol-2-yl)benzamide] results in decreased expression of CDK3 mRNA (PMID 27188386)
- [NOG protein co-treated with methylmercuric chloride co-treated with dorsomorphin co-treated with 4-(5-benzo(1,3)dioxol-5-yl-4-pyridin-2-yl-1H-imidazol-2-yl)benzamide] results in increased expression of CDK5R1 mRNA (PMID 27188386)
- [NOG protein co-treated with Phenylmercuric Acetate co-treated with dorsomorphin co-treated with 4-(5-benzo(1,3)dioxol-5-yl-4-pyridin-2-yl-1H-imidazol-2-yl)benzamide] results in decreased expression of CDK5R1 mRNA (PMID 27188386)
- [NOG protein co-treated with trichostatin A co-treated with dorsomorphin co-treated with 4-(5-benzo(1,3)dioxol-5-yl-4-pyridin-2-yl-1H-imidazol-2-yl)benzamide] results in increased expression of CDK5R1 mRNA (PMID 27188386)
- [NOG protein co-treated with Vorinostat co-treated with dorsomorphin co-treated with 4-(5-benzo(1,3)dioxol-5-yl-4-pyridin-2-yl-1H-imidazol-2-yl)benzamide] results in increased expression of CDK5R1 mRNA (PMID 27188386)
- [NOG protein co-treated with mercuric bromide co-treated with dorsomorphin co-treated with 4-(5-benzo(1,3)dioxol-5-yl-4-pyridin-2-yl-1H-imidazol-2-yl)benzamide] results in increased expression of CDK6 mRNA (PMID 27188386)
- [NOG protein co-treated with Panobinostat co-treated with dorsomorphin co-treated with 4-(5-benzo(1,3)dioxol-5-yl-4-pyridin-2-yl-1H-imidazol-2-yl)benzamide] results in increased expression of CDK6 mRNA (PMID 27188386)
- [NOG protein co-treated with p-Chloromercuribenzoic Acid co-treated with dorsomorphin co-treated with 4-(5-benzo(1,3)dioxol-5-yl-4-pyridin-2-yl-1H-imidazol-2-yl)benzamide] results in increased expression of CDK6 mRNA (PMID 27188386)
- [NOG protein co-treated with Phenylmercuric Acetate co-treated with dorsomorphin co-treated with 4-(5-benzo(1,3)dioxol-5-yl-4-pyridin-2-yl-1H-imidazol-2-yl)benzamide] results in increased expression of CDK6 mRNA (PMID 27188386)
- [NOG protein co-treated with trichostatin A co-treated with dorsomorphin co-treated with 4-(5-benzo(1,3)dioxol-5-yl-4-pyridin-2-yl-1H-imidazol-2-yl)benzamide] results in increased expression of CDK6 mRNA (PMID 27188386)
- [NOG protein co-treated with Valproic Acid co-treated with dorsomorphin co-treated with 4-(5-benzo(1,3)dioxol-5-yl-4-pyridin-2-yl-1H-imidazol-2-yl)benzamide] results in increased expression of CDK6 mRNA (PMID 27188386)
- [NOG protein co-treated with Vorinostat co-treated with dorsomorphin co-treated with 4-(5-benzo(1,3)dioxol-5-yl-4-pyridin-2-yl-1H-imidazol-2-yl)benzamide] results in increased expression of CDK6 mRNA (PMID 27188386)
- [NOG protein co-treated with Phenylmercuric Acetate co-treated with dorsomorphin co-treated with 4-(5-benzo(1,3)dioxol-5-yl-4-pyridin-2-yl-1H-imidazol-2-yl)benzamide] results in decreased expression of CDK8 mRNA (PMID 27188386)
- [NOG protein co-treated with trichostatin A co-treated with dorsomorphin co-treated with 4-(5-benzo(1,3)dioxol-5-yl-4-pyridin-2-yl-1H-imidazol-2-yl)benzamide] results in decreased expression of CDK8 mRNA (PMID 27188386)
- [NOG protein co-treated with Phenylmercuric Acetate co-treated with dorsomorphin co-treated with 4-(5-benzo(1,3)dioxol-5-yl-4-pyridin-2-yl-1H-imidazol-2-yl)benzamide] results in decreased expression of CDKL1 mRNA (PMID 27188386)
- [NOG protein co-treated with Valproic Acid co-treated with dorsomorphin co-treated with 4-(5-benzo(1,3)dioxol-5-yl-4-pyridin-2-yl-1H-imidazol-2-yl)benzamide] results in decreased expression of CDKL3 mRNA (PMID 27188386)
- [NOG protein co-treated with mercuric bromide co-treated with dorsomorphin co-treated with 4-(5-benzo(1,3)dioxol-5-yl-4-pyridin-2-yl-1H-imidazol-2-yl)benzamide] results in increased expression of CDKN1A mRNA (PMID 27188386)
- [NOG protein co-treated with methylmercuric chloride co-treated with dorsomorphin co-treated with 4-(5-benzo(1,3)dioxol-5-yl-4-pyridin-2-yl-1H-imidazol-2-yl)benzamide] results in increased expression of CDKN1A mRNA (PMID 27188386)
- [NOG protein co-treated with p-Chloromercuribenzoic Acid co-treated with dorsomorphin co-treated with 4-(5-benzo(1,3)dioxol-5-yl-4-pyridin-2-yl-1H-imidazol-2-yl)benzamide] results in increased expression of CDKN1A mRNA (PMID 27188386)
- [NOG protein co-treated with Phenylmercuric Acetate co-treated with dorsomorphin co-treated with 4-(5-benzo(1,3)dioxol-5-yl-4-pyridin-2-yl-1H-imidazol-2-yl)benzamide] results in increased expression of CDKN1A mRNA (PMID 27188386)
- [NOG protein co-treated with trichostatin A co-treated with dorsomorphin co-treated with 4-(5-benzo(1,3)dioxol-5-yl-4-pyridin-2-yl-1H-imidazol-2-yl)benzamide] results in increased expression of CDKN1C mRNA (PMID 27188386)
- [NOG protein co-treated with mercuric bromide co-treated with dorsomorphin co-treated with 4-(5-benzo(1,3)dioxol-5-yl-4-pyridin-2-yl-1H-imidazol-2-yl)benzamide] results in increased expression of CDKN2A mRNA (PMID 27188386)
- [NOG protein co-treated with Phenylmercuric Acetate co-treated with dorsomorphin co-treated with 4-(5-benzo(1,3)dioxol-5-yl-4-pyridin-2-yl-1H-imidazol-2-yl)benzamide] results in increased expression of CDKN2A mRNA (PMID 27188386)
- [NOG protein co-treated with Valproic Acid co-treated with dorsomorphin co-treated with 4-(5-benzo(1,3)dioxol-5-yl-4-pyridin-2-yl-1H-imidazol-2-yl)benzamide] results in decreased expression of CDKN2AIPNL mRNA (PMID 27188386)
- [NOG protein co-treated with Phenylmercuric Acetate co-treated with dorsomorphin co-treated with 4-(5-benzo(1,3)dioxol-5-yl-4-pyridin-2-yl-1H-imidazol-2-yl)benzamide] results in increased expression of CDKN2B mRNA (PMID 27188386)
- [NOG protein co-treated with Valproic Acid co-treated with dorsomorphin co-treated with 4-(5-benzo(1,3)dioxol-5-yl-4-pyridin-2-yl-1H-imidazol-2-yl)benzamide] results in increased expression of CDKN2C mRNA (PMID 27188386)
- [NOG protein co-treated with Phenylmercuric Acetate co-treated with dorsomorphin co-treated with 4-(5-benzo(1,3)dioxol-5-yl-4-pyridin-2-yl-1H-imidazol-2-yl)benzamide] results in increased expression of CDKN2D mRNA (PMID 27188386)
- [NOG protein co-treated with Panobinostat co-treated with dorsomorphin co-treated with 4-(5-benzo(1,3)dioxol-5-yl-4-pyridin-2-yl-1H-imidazol-2-yl)benzamide] results in increased expression of CDON mRNA (PMID 27188386)
- [NOG protein co-treated with Phenylmercuric Acetate co-treated with dorsomorphin co-treated with 4-(5-benzo(1,3)dioxol-5-yl-4-pyridin-2-yl-1H-imidazol-2-yl)benzamide] results in increased expression of CDON mRNA (PMID 27188386)
- [NOG protein co-treated with trichostatin A co-treated with dorsomorphin co-treated with 4-(5-benzo(1,3)dioxol-5-yl-4-pyridin-2-yl-1H-imidazol-2-yl)benzamide] results in increased expression of CDON mRNA (PMID 27188386)
- [NOG protein co-treated with Valproic Acid co-treated with dorsomorphin co-treated with 4-(5-benzo(1,3)dioxol-5-yl-4-pyridin-2-yl-1H-imidazol-2-yl)benzamide] results in increased expression of CDON mRNA (PMID 27188386)
- [NOG protein co-treated with Vorinostat co-treated with dorsomorphin co-treated with 4-(5-benzo(1,3)dioxol-5-yl-4-pyridin-2-yl-1H-imidazol-2-yl)benzamide] results in increased expression of CDON mRNA (PMID 27188386)
- [NOG protein co-treated with mercuric bromide co-treated with dorsomorphin co-treated with 4-(5-benzo(1,3)dioxol-5-yl-4-pyridin-2-yl-1H-imidazol-2-yl)benzamide] results in increased expression of CDS1 mRNA (PMID 27188386)
- [NOG protein co-treated with Phenylmercuric Acetate co-treated with dorsomorphin co-treated with 4-(5-benzo(1,3)dioxol-5-yl-4-pyridin-2-yl-1H-imidazol-2-yl)benzamide] results in increased expression of CDS1 mRNA (PMID 27188386)
- [NOG protein co-treated with trichostatin A co-treated with dorsomorphin co-treated with 4-(5-benzo(1,3)dioxol-5-yl-4-pyridin-2-yl-1H-imidazol-2-yl)benzamide] results in increased expression of CDS1 mRNA (PMID 27188386)
- [NOG protein co-treated with Valproic Acid co-treated with dorsomorphin co-treated with 4-(5-benzo(1,3)dioxol-5-yl-4-pyridin-2-yl-1H-imidazol-2-yl)benzamide] results in increased expression of CDS1 mRNA (PMID 27188386)
- [NOG protein co-treated with Phenylmercuric Acetate co-treated with dorsomorphin co-treated with 4-(5-benzo(1,3)dioxol-5-yl-4-pyridin-2-yl-1H-imidazol-2-yl)benzamide] results in decreased expression of CDT1 mRNA (PMID 27188386)
- [NOG protein co-treated with entinostat co-treated with dorsomorphin co-treated with 4-(5-benzo(1,3)dioxol-5-yl-4-pyridin-2-yl-1H-imidazol-2-yl)benzamide] results in decreased expression of CDV3 mRNA (PMID 27188386)
- 4-(5-benzo(1,3)dioxol-5-yl-4-pyridin-2-yl-1H-imidazol-2-yl)benzamide promotes the reaction [Chir 99021 results in increased expression of CDX1 mRNA] (PMID 31711903)
- Tretinoin inhibits the reaction [4-(5-benzo(1,3)dioxol-5-yl-4-pyridin-2-yl-1H-imidazol-2-yl)benzamide promotes the reaction [Chir 99021 results in increased expression of CDX1 mRNA]] (PMID 31711903)
- [NOG protein co-treated with entinostat co-treated with dorsomorphin co-treated with 4-(5-benzo(1,3)dioxol-5-yl-4-pyridin-2-yl-1H-imidazol-2-yl)benzamide] results in increased expression of CDYL mRNA (PMID 27188386)
- [LDN 193189 co-treated with 4-(5-benzo(1,3)dioxol-5-yl-4-pyridin-2-yl-1H-imidazol-2-yl)benzamide co-treated with EGF protein co-treated with FGF2 protein] results in increased expression of CEACAM6 mRNA (PMID 34480604)
- [NOG protein co-treated with entinostat co-treated with dorsomorphin co-treated with 4-(5-benzo(1,3)dioxol-5-yl-4-pyridin-2-yl-1H-imidazol-2-yl)benzamide] results in increased expression of CEBPB mRNA (PMID 27188386)
- [NOG protein co-treated with mercuric bromide co-treated with dorsomorphin co-treated with 4-(5-benzo(1,3)dioxol-5-yl-4-pyridin-2-yl-1H-imidazol-2-yl)benzamide] results in increased expression of CEBPB mRNA (PMID 27188386)
- [NOG protein co-treated with methylmercuric chloride co-treated with dorsomorphin co-treated with 4-(5-benzo(1,3)dioxol-5-yl-4-pyridin-2-yl-1H-imidazol-2-yl)benzamide] results in increased expression of CEBPB mRNA (PMID 27188386)
- [NOG protein co-treated with Panobinostat co-treated with dorsomorphin co-treated with 4-(5-benzo(1,3)dioxol-5-yl-4-pyridin-2-yl-1H-imidazol-2-yl)benzamide] results in increased expression of CEBPB mRNA (PMID 27188386)
- [NOG protein co-treated with p-Chloromercuribenzoic Acid co-treated with dorsomorphin co-treated with 4-(5-benzo(1,3)dioxol-5-yl-4-pyridin-2-yl-1H-imidazol-2-yl)benzamide] results in increased expression of CEBPB mRNA (PMID 27188386)
- [NOG protein co-treated with Phenylmercuric Acetate co-treated with dorsomorphin co-treated with 4-(5-benzo(1,3)dioxol-5-yl-4-pyridin-2-yl-1H-imidazol-2-yl)benzamide] results in increased expression of CEBPB mRNA (PMID 27188386)
- [NOG protein co-treated with trichostatin A co-treated with dorsomorphin co-treated with 4-(5-benzo(1,3)dioxol-5-yl-4-pyridin-2-yl-1H-imidazol-2-yl)benzamide] results in increased expression of CEBPB mRNA (PMID 27188386)
- [NOG protein co-treated with Valproic Acid co-treated with dorsomorphin co-treated with 4-(5-benzo(1,3)dioxol-5-yl-4-pyridin-2-yl-1H-imidazol-2-yl)benzamide] results in increased expression of CEBPB mRNA (PMID 27188386)
- [NOG protein co-treated with mercuric bromide co-treated with dorsomorphin co-treated with 4-(5-benzo(1,3)dioxol-5-yl-4-pyridin-2-yl-1H-imidazol-2-yl)benzamide] results in increased expression of CEBPD mRNA (PMID 27188386)
- [NOG protein co-treated with Panobinostat co-treated with dorsomorphin co-treated with 4-(5-benzo(1,3)dioxol-5-yl-4-pyridin-2-yl-1H-imidazol-2-yl)benzamide] results in increased expression of CEBPD mRNA (PMID 27188386)
- [NOG protein co-treated with Phenylmercuric Acetate co-treated with dorsomorphin co-treated with 4-(5-benzo(1,3)dioxol-5-yl-4-pyridin-2-yl-1H-imidazol-2-yl)benzamide] results in increased expression of CEBPD mRNA (PMID 27188386)
- [NOG protein co-treated with trichostatin A co-treated with dorsomorphin co-treated with 4-(5-benzo(1,3)dioxol-5-yl-4-pyridin-2-yl-1H-imidazol-2-yl)benzamide] results in increased expression of CEBPD mRNA (PMID 27188386)
- [NOG protein co-treated with Valproic Acid co-treated with dorsomorphin co-treated with 4-(5-benzo(1,3)dioxol-5-yl-4-pyridin-2-yl-1H-imidazol-2-yl)benzamide] results in increased expression of CEBPD mRNA (PMID 27188386)
- [NOG protein co-treated with Vorinostat co-treated with dorsomorphin co-treated with 4-(5-benzo(1,3)dioxol-5-yl-4-pyridin-2-yl-1H-imidazol-2-yl)benzamide] results in increased expression of CEBPD mRNA (PMID 27188386)
- [LDN 193189 co-treated with 4-(5-benzo(1,3)dioxol-5-yl-4-pyridin-2-yl-1H-imidazol-2-yl)benzamide co-treated with FGF2 protein] results in decreased expression of CEBPZ protein (PMID 37664457)
- [NOG protein co-treated with entinostat co-treated with dorsomorphin co-treated with 4-(5-benzo(1,3)dioxol-5-yl-4-pyridin-2-yl-1H-imidazol-2-yl)benzamide] results in increased expression of CEBPZ mRNA (PMID 27188386)
- [NOG protein co-treated with Phenylmercuric Acetate co-treated with dorsomorphin co-treated with 4-(5-benzo(1,3)dioxol-5-yl-4-pyridin-2-yl-1H-imidazol-2-yl)benzamide] results in decreased expression of CECR2 mRNA (PMID 27188386)
- [NOG protein co-treated with trichostatin A co-treated with dorsomorphin co-treated with 4-(5-benzo(1,3)dioxol-5-yl-4-pyridin-2-yl-1H-imidazol-2-yl)benzamide] results in decreased expression of CECR2 mRNA (PMID 27188386)
- [NOG protein co-treated with p-Chloromercuribenzoic Acid co-treated with dorsomorphin co-treated with 4-(5-benzo(1,3)dioxol-5-yl-4-pyridin-2-yl-1H-imidazol-2-yl)benzamide] results in increased expression of CEL mRNA (PMID 27188386)
- [NOG protein co-treated with Phenylmercuric Acetate co-treated with dorsomorphin co-treated with 4-(5-benzo(1,3)dioxol-5-yl-4-pyridin-2-yl-1H-imidazol-2-yl)benzamide] results in increased expression of CEL mRNA (PMID 27188386)
- [LDN 193189 co-treated with 4-(5-benzo(1,3)dioxol-5-yl-4-pyridin-2-yl-1H-imidazol-2-yl)benzamide co-treated with FGF2 protein] results in increased expression of CELF1 protein (PMID 37664457)
- [LDN 193189 co-treated with 4-(5-benzo(1,3)dioxol-5-yl-4-pyridin-2-yl-1H-imidazol-2-yl)benzamide co-treated with FGF2 protein] results in increased expression of CELF2 protein (PMID 37664457)
- [NOG protein co-treated with entinostat co-treated with dorsomorphin co-treated with 4-(5-benzo(1,3)dioxol-5-yl-4-pyridin-2-yl-1H-imidazol-2-yl)benzamide] results in decreased expression of CELF2 mRNA (PMID 27188386)
- [NOG protein co-treated with trichostatin A co-treated with dorsomorphin co-treated with 4-(5-benzo(1,3)dioxol-5-yl-4-pyridin-2-yl-1H-imidazol-2-yl)benzamide] results in increased expression of CELF2 mRNA (PMID 27188386)
- [NOG protein co-treated with Valproic Acid co-treated with dorsomorphin co-treated with 4-(5-benzo(1,3)dioxol-5-yl-4-pyridin-2-yl-1H-imidazol-2-yl)benzamide] results in increased expression of CELF2 mRNA (PMID 27188386)
- [NOG protein co-treated with Vorinostat co-treated with dorsomorphin co-treated with 4-(5-benzo(1,3)dioxol-5-yl-4-pyridin-2-yl-1H-imidazol-2-yl)benzamide] results in decreased expression of CELF2-AS1 mRNA (PMID 27188386)
- [NOG protein co-treated with Valproic Acid co-treated with dorsomorphin co-treated with 4-(5-benzo(1,3)dioxol-5-yl-4-pyridin-2-yl-1H-imidazol-2-yl)benzamide] results in increased expression of CELF4 mRNA (PMID 27188386)
- [NOG protein co-treated with mercuric bromide co-treated with dorsomorphin co-treated with 4-(5-benzo(1,3)dioxol-5-yl-4-pyridin-2-yl-1H-imidazol-2-yl)benzamide] results in decreased expression of CELF5 mRNA (PMID 27188386)
- [NOG protein co-treated with Panobinostat co-treated with dorsomorphin co-treated with 4-(5-benzo(1,3)dioxol-5-yl-4-pyridin-2-yl-1H-imidazol-2-yl)benzamide] results in decreased expression of CELF5 mRNA (PMID 27188386)
- [NOG protein co-treated with p-Chloromercuribenzoic Acid co-treated with dorsomorphin co-treated with 4-(5-benzo(1,3)dioxol-5-yl-4-pyridin-2-yl-1H-imidazol-2-yl)benzamide] results in decreased expression of CELF5 mRNA (PMID 27188386)
- [NOG protein co-treated with Phenylmercuric Acetate co-treated with dorsomorphin co-treated with 4-(5-benzo(1,3)dioxol-5-yl-4-pyridin-2-yl-1H-imidazol-2-yl)benzamide] results in decreased expression of CELF5 mRNA (PMID 27188386)
- [NOG protein co-treated with trichostatin A co-treated with dorsomorphin co-treated with 4-(5-benzo(1,3)dioxol-5-yl-4-pyridin-2-yl-1H-imidazol-2-yl)benzamide] results in decreased expression of CELF5 mRNA (PMID 27188386)
- [NOG protein co-treated with Phenylmercuric Acetate co-treated with dorsomorphin co-treated with 4-(5-benzo(1,3)dioxol-5-yl-4-pyridin-2-yl-1H-imidazol-2-yl)benzamide] results in decreased expression of CELSR2 mRNA (PMID 27188386)
- [NOG protein co-treated with Phenylmercuric Acetate co-treated with dorsomorphin co-treated with 4-(5-benzo(1,3)dioxol-5-yl-4-pyridin-2-yl-1H-imidazol-2-yl)benzamide] results in decreased expression of CELSR3 mRNA (PMID 27188386)
- [LDN 193189 co-treated with 4-(5-benzo(1,3)dioxol-5-yl-4-pyridin-2-yl-1H-imidazol-2-yl)benzamide co-treated with FGF2 protein] results in increased expression of CEMIP2 protein (PMID 37664457)
- [NOG protein co-treated with Phenylmercuric Acetate co-treated with dorsomorphin co-treated with 4-(5-benzo(1,3)dioxol-5-yl-4-pyridin-2-yl-1H-imidazol-2-yl)benzamide] results in decreased expression of CEMIP2 mRNA (PMID 27188386)
- [NOG protein co-treated with trichostatin A co-treated with dorsomorphin co-treated with 4-(5-benzo(1,3)dioxol-5-yl-4-pyridin-2-yl-1H-imidazol-2-yl)benzamide] results in decreased expression of CEMIP2 mRNA (PMID 27188386)
- [NOG protein co-treated with Valproic Acid co-treated with dorsomorphin co-treated with 4-(5-benzo(1,3)dioxol-5-yl-4-pyridin-2-yl-1H-imidazol-2-yl)benzamide] results in decreased expression of CEMIP2 mRNA (PMID 27188386)
- [NOG protein co-treated with Vorinostat co-treated with dorsomorphin co-treated with 4-(5-benzo(1,3)dioxol-5-yl-4-pyridin-2-yl-1H-imidazol-2-yl)benzamide] results in decreased expression of CEMIP2 mRNA (PMID 27188386)
- [NOG protein co-treated with Phenylmercuric Acetate co-treated with dorsomorphin co-treated with 4-(5-benzo(1,3)dioxol-5-yl-4-pyridin-2-yl-1H-imidazol-2-yl)benzamide] results in increased expression of CENATAC mRNA (PMID 27188386)
- [NOG protein co-treated with Phenylmercuric Acetate co-treated with dorsomorphin co-treated with 4-(5-benzo(1,3)dioxol-5-yl-4-pyridin-2-yl-1H-imidazol-2-yl)benzamide] results in decreased expression of CENPA mRNA (PMID 27188386)
- [NOG protein co-treated with Phenylmercuric Acetate co-treated with dorsomorphin co-treated with 4-(5-benzo(1,3)dioxol-5-yl-4-pyridin-2-yl-1H-imidazol-2-yl)benzamide] results in decreased expression of CENPF mRNA (PMID 27188386)
- [NOG protein co-treated with Phenylmercuric Acetate co-treated with dorsomorphin co-treated with 4-(5-benzo(1,3)dioxol-5-yl-4-pyridin-2-yl-1H-imidazol-2-yl)benzamide] results in decreased expression of CENPH mRNA (PMID 27188386)
- [NOG protein co-treated with trichostatin A co-treated with dorsomorphin co-treated with 4-(5-benzo(1,3)dioxol-5-yl-4-pyridin-2-yl-1H-imidazol-2-yl)benzamide] results in decreased expression of CENPH mRNA (PMID 27188386)
- [NOG protein co-treated with trichostatin A co-treated with dorsomorphin co-treated with 4-(5-benzo(1,3)dioxol-5-yl-4-pyridin-2-yl-1H-imidazol-2-yl)benzamide] results in decreased expression of CENPQ mRNA (PMID 27188386)
- [NOG protein co-treated with trichostatin A co-treated with dorsomorphin co-treated with 4-(5-benzo(1,3)dioxol-5-yl-4-pyridin-2-yl-1H-imidazol-2-yl)benzamide] results in decreased expression of CENPU mRNA (PMID 27188386)
- [LDN 193189 co-treated with 4-(5-benzo(1,3)dioxol-5-yl-4-pyridin-2-yl-1H-imidazol-2-yl)benzamide co-treated with FGF2 protein] results in increased expression of CENPV protein (PMID 37664457)
- [NOG protein co-treated with entinostat co-treated with dorsomorphin co-treated with 4-(5-benzo(1,3)dioxol-5-yl-4-pyridin-2-yl-1H-imidazol-2-yl)benzamide] results in decreased expression of CENPV mRNA (PMID 27188386)
- [NOG protein co-treated with Phenylmercuric Acetate co-treated with dorsomorphin co-treated with 4-(5-benzo(1,3)dioxol-5-yl-4-pyridin-2-yl-1H-imidazol-2-yl)benzamide] results in decreased expression of CENPV mRNA (PMID 27188386)
- [NOG protein co-treated with trichostatin A co-treated with dorsomorphin co-treated with 4-(5-benzo(1,3)dioxol-5-yl-4-pyridin-2-yl-1H-imidazol-2-yl)benzamide] results in decreased expression of CENPV mRNA (PMID 27188386)
- [NOG protein co-treated with Valproic Acid co-treated with dorsomorphin co-treated with 4-(5-benzo(1,3)dioxol-5-yl-4-pyridin-2-yl-1H-imidazol-2-yl)benzamide] results in decreased expression of CENPV mRNA (PMID 27188386)
- [NOG protein co-treated with Valproic Acid co-treated with dorsomorphin co-treated with 4-(5-benzo(1,3)dioxol-5-yl-4-pyridin-2-yl-1H-imidazol-2-yl)benzamide] results in increased expression of CENPW mRNA (PMID 27188386)
- [NOG protein co-treated with entinostat co-treated with dorsomorphin co-treated with 4-(5-benzo(1,3)dioxol-5-yl-4-pyridin-2-yl-1H-imidazol-2-yl)benzamide] results in decreased expression of CEP112 mRNA (PMID 27188386)
- [NOG protein co-treated with trichostatin A co-treated with dorsomorphin co-treated with 4-(5-benzo(1,3)dioxol-5-yl-4-pyridin-2-yl-1H-imidazol-2-yl)benzamide] results in decreased expression of CEP112 mRNA (PMID 27188386)
- [NOG protein co-treated with entinostat co-treated with dorsomorphin co-treated with 4-(5-benzo(1,3)dioxol-5-yl-4-pyridin-2-yl-1H-imidazol-2-yl)benzamide] results in decreased expression of CEP120 mRNA (PMID 27188386)
- [NOG protein co-treated with belinostat co-treated with dorsomorphin co-treated with 4-(5-benzo(1,3)dioxol-5-yl-4-pyridin-2-yl-1H-imidazol-2-yl)benzamide] results in increased expression of CEP126 mRNA (PMID 27188386)
- [NOG protein co-treated with trichostatin A co-treated with dorsomorphin co-treated with 4-(5-benzo(1,3)dioxol-5-yl-4-pyridin-2-yl-1H-imidazol-2-yl)benzamide] results in increased expression of CEP126 mRNA (PMID 27188386)
- [NOG protein co-treated with Valproic Acid co-treated with dorsomorphin co-treated with 4-(5-benzo(1,3)dioxol-5-yl-4-pyridin-2-yl-1H-imidazol-2-yl)benzamide] results in increased expression of CEP126 mRNA (PMID 27188386)
- [NOG protein co-treated with Vorinostat co-treated with dorsomorphin co-treated with 4-(5-benzo(1,3)dioxol-5-yl-4-pyridin-2-yl-1H-imidazol-2-yl)benzamide] results in increased expression of CEP126 mRNA (PMID 27188386)
- [NOG protein co-treated with Mercuric Chloride co-treated with dorsomorphin co-treated with 4-(5-benzo(1,3)dioxol-5-yl-4-pyridin-2-yl-1H-imidazol-2-yl)benzamide] results in increased expression of CEP128 mRNA (PMID 27188386)
- [NOG protein co-treated with trichostatin A co-treated with dorsomorphin co-treated with 4-(5-benzo(1,3)dioxol-5-yl-4-pyridin-2-yl-1H-imidazol-2-yl)benzamide] results in increased expression of CEP15 mRNA (PMID 27188386)
- [NOG protein co-treated with Valproic Acid co-treated with dorsomorphin co-treated with 4-(5-benzo(1,3)dioxol-5-yl-4-pyridin-2-yl-1H-imidazol-2-yl)benzamide] results in increased expression of CEP15 mRNA (PMID 27188386)
- [NOG protein co-treated with p-Chloromercuribenzoic Acid co-treated with dorsomorphin co-treated with 4-(5-benzo(1,3)dioxol-5-yl-4-pyridin-2-yl-1H-imidazol-2-yl)benzamide] results in decreased expression of CEP19 mRNA (PMID 27188386)
- [NOG protein co-treated with trichostatin A co-treated with dorsomorphin co-treated with 4-(5-benzo(1,3)dioxol-5-yl-4-pyridin-2-yl-1H-imidazol-2-yl)benzamide] results in decreased expression of CEP350 mRNA (PMID 27188386)
- [NOG protein co-treated with Valproic Acid co-treated with dorsomorphin co-treated with 4-(5-benzo(1,3)dioxol-5-yl-4-pyridin-2-yl-1H-imidazol-2-yl)benzamide] results in increased expression of CEP44 mRNA (PMID 27188386)
- [NOG protein co-treated with trichostatin A co-treated with dorsomorphin co-treated with 4-(5-benzo(1,3)dioxol-5-yl-4-pyridin-2-yl-1H-imidazol-2-yl)benzamide] results in decreased expression of CEP57 mRNA (PMID 27188386)
- [NOG protein co-treated with Phenylmercuric Acetate co-treated with dorsomorphin co-treated with 4-(5-benzo(1,3)dioxol-5-yl-4-pyridin-2-yl-1H-imidazol-2-yl)benzamide] results in decreased expression of CEP57L1 mRNA (PMID 27188386)
- [NOG protein co-treated with trichostatin A co-treated with dorsomorphin co-treated with 4-(5-benzo(1,3)dioxol-5-yl-4-pyridin-2-yl-1H-imidazol-2-yl)benzamide] results in decreased expression of CEP68 mRNA (PMID 27188386)
- [NOG protein co-treated with Valproic Acid co-treated with dorsomorphin co-treated with 4-(5-benzo(1,3)dioxol-5-yl-4-pyridin-2-yl-1H-imidazol-2-yl)benzamide] results in decreased expression of CEP68 mRNA (PMID 27188386)
- [NOG protein co-treated with entinostat co-treated with dorsomorphin co-treated with 4-(5-benzo(1,3)dioxol-5-yl-4-pyridin-2-yl-1H-imidazol-2-yl)benzamide] results in decreased expression of CEP70 mRNA (PMID 27188386)
- [NOG protein co-treated with Phenylmercuric Acetate co-treated with dorsomorphin co-treated with 4-(5-benzo(1,3)dioxol-5-yl-4-pyridin-2-yl-1H-imidazol-2-yl)benzamide] results in decreased expression of CEP70 mRNA (PMID 27188386)
- [NOG protein co-treated with trichostatin A co-treated with dorsomorphin co-treated with 4-(5-benzo(1,3)dioxol-5-yl-4-pyridin-2-yl-1H-imidazol-2-yl)benzamide] results in decreased expression of CEP70 mRNA (PMID 27188386)
- [NOG protein co-treated with Valproic Acid co-treated with dorsomorphin co-treated with 4-(5-benzo(1,3)dioxol-5-yl-4-pyridin-2-yl-1H-imidazol-2-yl)benzamide] results in decreased expression of CEP70 mRNA (PMID 27188386)
- [NOG protein co-treated with p-Chloromercuribenzoic Acid co-treated with dorsomorphin co-treated with 4-(5-benzo(1,3)dioxol-5-yl-4-pyridin-2-yl-1H-imidazol-2-yl)benzamide] results in decreased expression of CEP83 mRNA (PMID 27188386)
- [NOG protein co-treated with Phenylmercuric Acetate co-treated with dorsomorphin co-treated with 4-(5-benzo(1,3)dioxol-5-yl-4-pyridin-2-yl-1H-imidazol-2-yl)benzamide] results in decreased expression of CEP83 mRNA (PMID 27188386)
- [NOG protein co-treated with belinostat co-treated with dorsomorphin co-treated with 4-(5-benzo(1,3)dioxol-5-yl-4-pyridin-2-yl-1H-imidazol-2-yl)benzamide] results in increased expression of CEP85L mRNA (PMID 27188386)
- [NOG protein co-treated with entinostat co-treated with dorsomorphin co-treated with 4-(5-benzo(1,3)dioxol-5-yl-4-pyridin-2-yl-1H-imidazol-2-yl)benzamide] results in increased expression of CEP85L mRNA (PMID 27188386)
- [NOG protein co-treated with mercuric bromide co-treated with dorsomorphin co-treated with 4-(5-benzo(1,3)dioxol-5-yl-4-pyridin-2-yl-1H-imidazol-2-yl)benzamide] results in increased expression of CEP85L mRNA (PMID 27188386)
- [NOG protein co-treated with methylmercuric chloride co-treated with dorsomorphin co-treated with 4-(5-benzo(1,3)dioxol-5-yl-4-pyridin-2-yl-1H-imidazol-2-yl)benzamide] results in increased expression of CEP85L mRNA (PMID 27188386)
- [NOG protein co-treated with Panobinostat co-treated with dorsomorphin co-treated with 4-(5-benzo(1,3)dioxol-5-yl-4-pyridin-2-yl-1H-imidazol-2-yl)benzamide] results in increased expression of CEP85L mRNA (PMID 27188386)
- [NOG protein co-treated with p-Chloromercuribenzoic Acid co-treated with dorsomorphin co-treated with 4-(5-benzo(1,3)dioxol-5-yl-4-pyridin-2-yl-1H-imidazol-2-yl)benzamide] results in increased expression of CEP85L mRNA (PMID 27188386)
- [NOG protein co-treated with Phenylmercuric Acetate co-treated with dorsomorphin co-treated with 4-(5-benzo(1,3)dioxol-5-yl-4-pyridin-2-yl-1H-imidazol-2-yl)benzamide] results in increased expression of CEP85L mRNA (PMID 27188386)
- [NOG protein co-treated with trichostatin A co-treated with dorsomorphin co-treated with 4-(5-benzo(1,3)dioxol-5-yl-4-pyridin-2-yl-1H-imidazol-2-yl)benzamide] results in increased expression of CEP85L mRNA (PMID 27188386)
- [NOG protein co-treated with Valproic Acid co-treated with dorsomorphin co-treated with 4-(5-benzo(1,3)dioxol-5-yl-4-pyridin-2-yl-1H-imidazol-2-yl)benzamide] results in increased expression of CEP85L mRNA (PMID 27188386)
